HEATR1: pathway-derived functional interactions
Reactome functional interaction network. Organism: Homo sapiens.

- HEATR1 acts on [activation, same complex, shared input] BMS1, DCAF13, DDX47, DDX49, DDX52, DHX37, EMG1, FBL, FCF1, IMP3, IMP4, KRR1, MPHOSPH10, NOC4L, NOL6, NOP14, NOP56, NOP58, PDCD11, PWP2, RCL1, RPS14, RPS2, RPS6, RPS7, RPS9, RRP36, RRP7A, RRP9, SNU13, TBL3, UTP11, UTP14A, UTP18, UTP20, UTP25, UTP3, UTP6, WDR3, WDR36, WDR46.
- HEATR1 acts on and is acted on by [activation, catalysis] XRN2.
- HEATR1 is acted on by [activation, catalysis, same reaction] MTREX.
- HEATR1 is acted on by [activation, catalysis] EXOSC10, EXOSC5.
- HEATR1 is acted on by [activation] BOP1, NOL12, RBM28, RRP1.
- HEATR1 is acted on by [catalysis] C1D, EXOSC1, EXOSC2, EXOSC3, EXOSC4, EXOSC6, EXOSC7, EXOSC8, EXOSC9, MPHOSPH6.
- HEATR1 is acted on by [expression control] MYC.
- HEATR1 is functionally linked, without direction, to [same complex, shared input] NOL11, UTP15, UTP4, WDR43, WDR75.
- HEATR1 is functionally linked, without direction, to [same reaction] FTSJ3, NCL, NIP7, RPS11, RPS13, RPS15A, RPS16, RPS23, RPS24, RPS27, RPS27L, RPS28, RPS3A, RPS5, RPS8.